Reaction: N-acetylneuraminate + acetate = N-Acetyl-O-acetylneuraminate + H2O
Not balanced or not checked.

The same reaction in each source database:
- KEGG: N-Acetyl-O-acetylneuraminate + H2O <=> N-Acetylneuraminate + Acetate

Names: N-acyl-O-acetylneuraminate O-acetylesterase; sialate O-acetylesterase
EC numbers: 3.1.1.53 (sialate O-acetylesterase)
Source identifiers: KEGG R01810
MetaNetX MNXR147441
